MNXR104994: L tyrosine N formyltransferase

Reaction: (6R)-10-formyltetrahydrofolate (MNXM1102376) + L-tyrosine (MNXM76) = (6S)-5,6,7,8-tetrahydrofolate (MNXM1103936) + N-formyl-L-tyrosine (MNXM63755)
Mass and charge balanced.
Compounds:
- (6R)-10-formyltetrahydrofolate (MNXM1102376; chebi:195366), C20H21N7O7, charge -2, SMILES NC1=NC2=C(N[C@@H](CN(C=O)C3=CC=C(C(=O)N[C@@H](CCC(=O)[O-])C(=O)[O-])C=C3)CN2)C(=O)N1
- L-tyrosine (MNXM76; chebi:58315), C9H11NO3, charge 0, SMILES [NH3+][C@@H](CC1=CC=C(O)C=C1)C(=O)[O-]
- (6S)-5,6,7,8-tetrahydrofolate (MNXM1103936; chebi:57453), C19H21N7O6, charge -2, SMILES NC1=NC2=C(N[C@@H](CNC3=CC=C(C(=O)N[C@@H](CCC(=O)[O-])C(=O)[O-])C=C3)CN2)C(=O)N1
- N-formyl-L-tyrosine (MNXM63755; chebi:50603), C10H11NO4, charge 0, SMILES O=CN[C@@H](CC1=CC=C(O)C=C1)C(=O)O

The same reaction in each source database:
- BiGG TYRNFT (L tyrosine N formyltransferase): H+ + 5,6,7,8-Tetrahydrofolate + N Formyl L tyrosine C10H10NO4 = 10-Formyltetrahydrofolate + L-Tyrosine
- ModelSEED rxn13410 (L-tyrosine N-formyltransferase; TYRNFT): L-Tyrosine + 10-Formyltetrahydrofolate = H+ + Tetrahydrofolate + N-Formyl-L-tyrosine
